A biochemical reaction

[Equation]
ATP + RNA(n) + RNA(m) <=> AMP + Diphosphate + RNA(n+m)

[Compounds]
  ATP (C00002, C10H16N5O13P3)
  Diphosphate (C00013, H4P2O7)
  AMP (C00020, C10H14N5O7P)
  RNA (C00046, C10H18O13P2R2(C5H8O6PR)n)

This reaction is poly(ribonucleotide):poly(ribonucleotide) ligase (AMP-forming).
KEGG reaction R07640

[Enzymes]
  RNA ligase (ATP) (EC 6.5.1.3)
